Text mining of the figure suggests these Homo sapiens genes: PAEP

Caption: Glycolytic pathway. All the enzymes shown in the pathways were detected in mass spectrometry experiments. The red arrow in the pathway refers to the significant enzymes that belong to clusters 3 or 4. The green arrow refers to the significant enzymes that belong to clusters 1 and 2. The blue arrow refers to the enzymes that were detected in mass spectrometry but were not significantly changing over time. 1. Cellulosomes; 2. Cellodextrin ABC transporters Cthe_1019, 1020, 1862; 3. Cellodextrin phosphorylase Cthe_2989; 4. Phosphoglucomutase Cthe_1265; 5. Glucokinase Cthe_0390; 6. Gluco-6-P-Isomerase Cthe_0217; 7. Phosphofructokinase Cthe_0347; 8. Fructose-bis-P-aldolase Cthe_0349, 0319; 9. Glyceraldehyde-3-P-dehydrogenase Cthe_0137; 10. Triose-phosphate isomerase Cthe_0139; 11. Phosphoglycerate kinase Cthe_0138; 12. Phosphoglycerate mutase Cthe_0140; 13. Enolase Cthe_0143; 14. PEP Carboxykinase Cthe_2874; 15. Malate dehydrogenase Cthe_0345; 16. Malic enzymes Cthe_0344; 17. Pyruvate phosphate dikinase Cthe_1308; 18. PEP synthase Cthe_1253; 19. Lactate dehydrogenase Cthe_1053; 20. Pyruvate formate lyase Cthe_0506, 0505; 21. Pyruvate ferredoxin oxidoreductase Cthe_2391, 2393; 22. Phosphotransacetylase Cthe_1029; 23. Acetate kinase Cthe_1028; 24. Acetyl CoA synthetase Cthe_0551; 25. Aldehyde dehydrogenase Cthe_0423* and 26. Alcohol dehydrogenase Cthe_0423*, 0394, 2579 (*bifunctional enzymatic activity)
Paper: Integrated omics analyses reveal the details of metabolic adaptation of Clostridium thermocellum to lignocellulose-derived growth inhibitors released during the deconstruction of switchgrass. Suresh Poudel, et al. Biotechnol Biofuels. 2017;10:14. PMC5223564, F3
Pathway figure: Glycolytic pathway
